indole-3-acetate biosynthesis I (MetaCyc pathway; reactions matched in BKMS-react)

- indole-3-pyruvate monooxygenase (EC 1.14.13.168) [Arabidopsis thaliana YUC10, YUC11, YUC1, YUC2, YUC3, YUC4, YUC5, YUC6, YUC7, YUC8, YUC9]: (indol-3-yl)pyruvate + NADPH + H+ + O2 = (indol-3-yl)acetate + NADP+ + H2O + CO2
   note: natural substrates
   ids: MetaCyc RXNDQC-2; BRENDA BR50263
- tryptophan-phenylpyruvate transaminase (EC 2.6.1.28); branched-chain-amino-acid transaminase (EC 2.6.1.42) [Homo sapiens BCAT1, BCAT2; Mus musculus Bcat1, Bcat2; Saccharomyces cerevisiae S288C BAT1, BAT2; Escherichia coli K-12 ilvE; Arabidopsis thaliana BCAT1, BCAT2, BCAT3, BCAT5, BCAT6; Bacillus subtilis subsp. subtilis str. 168 ilvE, ilvK]; alanine-glyoxylate transaminase (EC 2.6.1.44) [Homo sapiens AGXT, AGXT2; Mus musculus Agxt, Agxt2; Saccharomyces cerevisiae S288C AGX1; Arabidopsis thaliana AGT2, AGT3, At3g08860, GGAT1, GGAT2, AGT1]; tyrosine transaminase (EC 2.6.1.5) [Homo sapiens TAT; Mus musculus Tat; Arabidopsis thaliana ISS1, TAT]; serine-pyruvate transaminase (EC 2.6.1.51) [Homo sapiens AGXT; Mus musculus Agxt; Arabidopsis thaliana AGT1]; aromatic-amino-acid transaminase (EC 2.6.1.57) [Saccharomyces cerevisiae S288C ARO8, ARO9; Escherichia coli K-12 tyrB]; glutamine-phenylpyruvate transaminase (EC 2.6.1.64) [Homo sapiens KYAT1; Mus musculus Kyat1]; L-tryptophan-pyruvate aminotransferase (EC 2.6.1.99) [Arabidopsis thaliana TAA1, TAR1, TAR2]: L-tryptophan + pyruvate = indole-3-pyruvate + L-alanine
   note: natural substrates
   ids: MetaCyc RXN-10139; BRENDA BR50308
Gene names in square brackets are Swiss-Prot proteins with that EC number.